EC 3.4.21.4: trypsin (BRENDA) (part 19 of 19)
Reaction: preferential cleavage: Arg-/-, Lys-/-

Names used:
- acrosin (serine protease with trypsin-like activity specific of the spermatozoa); Canis lupus familiaris [Deppe 2010]
- alpha-trypsin; Bos taurus, Homo sapiens [Santos 2008, Song 2008, Kluchova 2009]
- anionic salmon trypsin; salmon [Leiros 2004]
- anionic trypsin; Lateolabrax japonicus [Cai 2011]
- AST; salmon [Leiros 2001, Leiros 2004]
- aT-I; Engraulis japonicus [Ahsan 2001]
- aT-II; Engraulis japonicus [Ahsan 2001]
- Atlantic cod trypsin I; Gadus morhua [Stefansson 2010]
- beta-trypsin; Bos taurus [Legowska 2009, Legowska 2008, Brzozowski 2008, Bania 2008]
- BPT; Sus scrofa, Bos taurus [Deepthi 2001, Takekawa 2006]
- BT; Bos taurus [Leiros 2001, Leiros 2004]
- cationic trypsin; Lateolabrax japonicus [Cai 2011]
- CST; Oncorhynchus keta [Toyota 2002]
- EFE; Eisenia fetida [Wang 2005]
- EG-T; Eleginus gracilis [Fuchise 2009]
- fibrinolytic enzyme; Eisenia fetida [Wang 2005]
- gamma-trypsin; Bos taurus [Lacerda 2014]
- GM-T; Gadus macrocephalus [Fuchise 2009]
- group III trypsin; Gadus morhua [Palsdottir 2007]
- mesotrypsin; Homo sapiens [Szepessy 2006, Knecht 2007, Wang 2006]
- midgut-specific serine protease 1; Stomoxys calcitrans [Muhlia-Almazan 2008]
- midgut-specific serine protease 2; Stomoxys calcitrans [Muhlia-Almazan 2008]
- More trypsin is a member of the large family of serine proteases; Pleurogrammus azonus [Kanno 2011a]
- p23; Rattus norvegicus [Knecht 2007]
- PPT; Sus scrofa [Takekawa 2006]
- pro23; Rattus norvegicus [Knecht 2007]
- SGT; Streptomyces griseus [Read 1988, Page 2003, Stosova 2008]
- ST-1 (isozyme); Oncorhynchus keta [Toyota 2007]
- ST-2 (isozyme); Oncorhynchus keta [Toyota 2007]
- ST-3 (isozyme); Oncorhynchus keta [Toyota 2007]
- TI (isozyme); Sesamia nonagrioides [Diaz-Mendoza 2007]
- TIIA (isozyme); Sesamia nonagrioides [Diaz-Mendoza 2007]
- TIII (isozyme); Sesamia nonagrioides [Diaz-Mendoza 2007]
- TLE; Lymantria dispar [Valaitis 1995]
- TLE I; Euphausia pacifica [Wu 2008]
- TLE II; Euphausia pacifica [Wu 2008]
- TR-P; Pleurogrammus azonus [Kishimura 2006]
- TR-S; Sardinops melanostictus [Kishimura 2006]
- TRP; Bos taurus [Tubio 2009]
- Try; Sus scrofa [Sun 2008, Darani 2009]
- TRY-3; Homo sapiens [Wu 2010]
- TryI (isozyme); Cancer pagurus [Hehemann 2008]
- TryII (isozyme); Cancer pagurus [Hehemann 2008]
- TryIII (isozyme); Cancer pagurus [Hehemann 2008]
- TRYP; Zabrotes subfasciatus [Magalhaes 2007]
- trypsin 1; Lutzomyia longipalpis [SantAnna 2009]
- trypsin 3A1; Aedes aegypti [Muhlia-Almazan 2008]
- trypsin 4; Homo sapiens [Gombos 2008, Toth 2007]
- trypsin A; Thunnus albacares, Lateolabrax japonicus [Klomklao 2006b, Cai 2011]
- trypsin B; Thunnus albacares, Lateolabrax japonicus [Klomklao 2006b, Cai 2011]
- trypsin I; Bos taurus, Gadus morhua [Asgeirsson 2006, Stefansson 2010]
- trypsin IV; Homo sapiens [Knecht 2007, Wang 2006]
- trypsin type III; Bos taurus [Santos 2008]
- trypsin Y; Gadus morhua [Palsdottir 2007]
- trypsin-1 (isozyme); Homo sapiens [Koistinen 2009]
- trypsin-2 (isozyme); Homo sapiens [Koistinen 2009]
- trypsin-3; Homo sapiens [Wu 2010]
- trypsin-4 (brain isozyme); Homo sapiens [Koistinen 2009]
- trypsin-like enzyme; Euphausia pacifica [Wu 2008]
- trypsin-like serine proteinase; Sitophilus zeamais [Silva 2010]
- tryptase; Homo sapiens [Kim 2009a, McEuen 2008, Carr 2009]
- TrypZean (bovine-sequence trypsin solution produced from corn, commercial recombinant enzyme preparation); Bos taurus [Mattson 2008]
- type I trypsin; Bos taurus [Bengrine 2007]
- type IX pancreatic trypsin; Sus scrofa [Transue 2004]

Organic Solvent Stability:
- SDS trypsin is denatured in the range of 2.5-3.5 mM SDS; Bos taurus [Ghosh 2008]

References:
[Read 1988] Read, R.J.; James, M.N.G. Refined crystal structure of Streptomyces griseus trypsin at 1.7 A resolution (1988), J. Mol. Biol., 200, 523-551.
[Valaitis 1995] Valaitis, A. Gypsy moth midgut proteinases: purification and characterization of luminal trypsin, elastase and the brush border membrane leucine aminopeptidase (1995), Insect Biochem. Mol. Biol., 25, 139-149.
[Deepthi 2001] Deepthi, S.; Johnson, A.; Pattabhi, V. Structures of porcine beta-trypsin-detergent complexes: the stabilization of proteins through hydrophilic binding of polydocanol (2001), Acta Crystallogr. Sect. D, 57, 1506-1512.
[Leiros 2001] Leiros, H.K.; McSweeney, S.M.; Smalas, A.O. Atomic resolution structures of trypsin provide insight into structural radiation damage (2001), Acta Crystallogr. Sect. D, 57, 488-497.
[Page 2003] Page, M.J.; Wong, S.L.; Hewitt, J.; Strynadka, N.C.; MacGillivray, R.T. Engineering the primary substrate specificity of Streptomyces griseus trypsin (2003), Biochemistry, 42, 9060-9066.
[Transue 2004] Transue, T.R.; Krahn, J.M.; Gabel, S.A.; DeRose, E.F.; London, R.E. X-ray and NMR characterization of covalent complexes of trypsin, borate, and alcohols (2004), Biochemistry, 43, 2829-2839.
[Toyota 2002] Toyota, E.; Ng, K.K.; Kuninaga, S.; Sekizaki, H.; Itoh, K.; Tanizawa, K.; James, M.N. Crystal structure and nucleotide sequence of an anionic trypsin from chum salmon (Oncorhynchus keta) in comparison with Atlantic salmon (Salmo salar) and bovine trypsin (2002), J. Mol. Biol., 324, 391-397.
[Ahsan 2001] Ahsan, M.N.; Watabe, S. Kinetic and structural properties of two isoforms of trypsin isolated from the viscera of Japanese anchovy, Engraulis japonicus (2001), J. Protein Chem., 20, 49-58.
[Leiros 2004] Leiros, H.K.S.; Brandsdal, B.O.; Andersen, O.A.; Os, V.; Leiros, I.; Helland, R.; Otlewski, J.; Willassen, N.P.; Smalas, A.O. Trypsin specificity as elucidated by LIE calculations, X-ray structures, and association constant measurements (2004), Protein Sci., 13, 1056-1070.
[Kishimura 2006] Kishimura, H.; Hayashi, K.; Miyashita, Y.; Nonami, Y. Characteristics of trypsins from the viscera of true sardine (Sardinops melanostictus) and the pyloric ceca of arabesque greenling (Pleuroprammus azonus) (2006), Food Chem., 97, 65-70.
[Wang 2005] Wang, F.; Wang, C.; Li, M.; Zhang, J.P.; Gui, L.L.; An, X.M.; Chang, W.R. Crystal structure of earthworm fibrinolytic enzyme component B: a novel, glycosylated two-chained trypsin (2005), J. Mol. Biol., 348, 671-685.
[Stosova 2008] Stosova, T.; Sebela, M.; Rehulka, P.; Sedo, O.; Havlis, J.; Zdrahal, Z. Evaluation of the possible proteomic application of trypsin from Streptomyces griseus (2008), Anal. Biochem., 376, 94-102.
[Magalhaes 2007] Magalhaes, C.P.; Fragoso, R.R.; Souza, D.S.; Barbosa, A.E.; Silva, C.P.; Finardi-Filho, F.; da Silva, M.C.; Rocha, T.L.; Franco, O.L.; Grossi-de-Sa, M.F. Molecular and structural characterization of a trypsin highly expressed in larval stage of Zabrotes subfasciatus (2007), Arch. Insect Biochem. Physiol., 66, 169-182.
[Gombos 2008] Gombos, L.; Kardos, J.; Patthy, A.; Medveczky, P.; Szilagyi, L.; Malnasi-Csizmadia, A.; Graf, L. Probing conformational plasticity of the activation domain of trypsin: the role of glycine hinges (2008), Biochemistry, 47, 1675-1684.
[Toyota 2007] Toyota, E.; Iyaguchi, D.; Sekizaki, H.; Itoh, K.; Tanizawa, K. Kinetic properties of three isoforms of trypsin isolated from the pyloric caeca of chum salmon (Oncorhynchus keta) (2007), Biol. Pharm. Bull., 30, 1648-1652.
[Wu 2008] Wu, Z.; Jiang, G.; Xiang, P.; Yang, D.; Wang, N. Purification and characterization of trypsin-like enzymes from North Pacific krill (Euphausia pacifica) (2008), Biotechnol. Lett., 30, 67-72.
[Klomklao 2006b] Klomklao, S.; Benjakul, S.; Visessanguan, W.; Kishimura, H.; Simpson, B.K.; Saeki, H. Trypsins from yellowfin tuna (Thunnus albacores) spleen: purification and characterization (2006), Comp. Biochem. Physiol. B Biochem. Mol. Biol., 144, 47-56.
[Szepessy 2006] Szepessy, E.; Sahin-Toth, M. Human mesotrypsin exhibits restricted S1 subsite specificity with a strong preference for small polar side chains (2006), FEBS J., 273, 2942-2954.
[Asgeirsson 2006] Asgeirsson, B.; Cekan, P. Microscopic rate-constants for substrate binding and acylation in cold-adaptation of trypsin I from Atlantic cod (2006), FEBS Lett., 580, 4639-4644.
[Santos 2008] Santos, A.M.; Santana, M.A.; Gomide, F.T.; Miranda, A.A.; Oliveira, J.S.; Boas, F.A.; Vasconcelos, A.B.; Bemquerer, M.P.; Santoro, M.M. Physical-chemical characterization and stability study of alpha-trypsin at pH 3.0 by differential scanning calorimetry (2008), Int. J. Biol. Macromol., 42, 278-284.
[Takekawa 2006] Takekawa, H.; Ina, C.; Sato, R.; Toma, K.; Ogawa, H. Novel carbohydrate-binding activity of pancreatic trypsins to N-linked glycans of glycoproteins (2006), J. Biol. Chem., 281, 8528-8538.
[Knecht 2007] Knecht, W.; Cottrell, G.S.; Amadesi, S.; Mohlin, J.; Skaregaerde, A.; Gedda, K.; Peterson, A.; Chapman, K.; Hollenberg, M.D.; Vergnolle, N.; Bunnett, N.W. Trypsin IV or mesotrypsin and p23 cleave protease-activated receptors 1 and 2 to induce inflammation and hyperalgesia (2007), J. Biol. Chem., 282, 26089-26100.
[Bengrine 2007] Bengrine, A.; Li, J.; Hamm, L.L.; Awayda, M.S. Indirect activation of the epithelial Na+ channel by trypsin (2007), J. Biol. Chem., 282, 26884-26896.
[Diaz-Mendoza 2007] Diaz-Mendoza, M.; Farinos, G.P.; Castanera, P.; Hernandez-Crespo, P.; Ortego, F. Proteolytic processing of native Cry1Ab toxin by midgut extracts and purified trypsins from the Mediterranean corn borer Sesamia nonagrioides (2007), J. Insect Physiol., 53, 428-435.
[Wang 2006] Wang, Y.; Luo, W.; Wartmann, T.; Halangk, W.; Sahin-Toth, M.; Reiser, G. Mesotrypsin, a brain trypsin, activates selectively proteinase-activated receptor-1, but not proteinase-activated receptor-2, in rat astrocytes (2006), J. Neurochem., 99, 759-769.
[Palsdottir 2007] Palsdottir, H.M.; Gudmundsdottir, A. Expression and purification of a cold-adapted group III trypsin in Escherichia coli (2007), Protein Expr. Purif., 51, 243-252.
[Toth 2007] Toth, J.; Simon, Z.; Medveczky, P.; Gombos, L.; Jelinek, B.; Szilagyi, L.; Graf, L.; Malnasi-Csizmadia, A. Site directed mutagenesis at position 193 of human trypsin 4 alters the rate of conformational change during activation: role of local internal viscosity in protein dynamics (2007), Proteins, 67, 1119-1127.
[Legowska 2009] Legowska, A.; Debowski, D.; Lesner, A.; Wysocka, M.; Rolka, K. Introduction of non-natural amino acid residues into the substrate-specific P(1) position of trypsin inhibitor SFTI-1 yields potent chymotrypsin and cathepsin G inhibitors (2009), Bioorg. Med. Chem., 17, 3302-3307.
[Deppe 2010] Deppe, M.; Risopatron, J.; Sanchez, R. Trypsin and chymotrypsin are involved in the progesterone-induced acrosome reaction in canine spermatozoa (2010), Reprod. Domest. Anim., 45, 453-457.
[Hehemann 2008] Hehemann, J.H.; Redecke, L.; Murugaiyan, J.; von Bergen, M.; Betzel, C.; Saborowski, R. Autoproteolytic stability of a trypsin from the marine crab Cancer pagurus (2008), Biochem. Biophys. Res. Commun., 370, 566-571.
[Song 2008] Song, G.; Zhou, M.; Chen, W.; Chen, T.; Walker, B.; Shaw, C. HV-BBI--a novel amphibian skin Bowman-Birk-like trypsin inhibitor (2008), Biochem. Biophys. Res. Commun., 372, 191-196.
[Kluchova 2009] Kluchova, K.; Zboril, R.; Tucek, J.; Pecova, M.; Zajoncova, L.; Safarik, I.; Mashlan, M.; Markova, I.; Jancik, D.; Sebela, M.; Bartonkova, H.; Bellesi, V.; Novak, P.; Petridis, D. Superparamagnetic maghemite nanoparticles from solid-state synthesis - Their functionalization towards peroral MRI contrast agent and magnetic carrier for trypsin immobilization (2009), Biomaterials, 30, 2855-2863.
[Legowska 2008] Legowska, A.; Bulak, E.; Wysocka, M.; Jaskiewicz, A.; Lesner, A.; Debowski, D.; Rolka, K. Peptomeric analogues of trypsin inhibitor SFTI-1 isolated from sunflower seeds (2008), Bioorg. Med. Chem., 16, 5644-5652.
[Kim 2009a] Kim, M.S.; Kim, Y.K.; Lee, D.H.; Seo, J.E.; Cho, K.H.; Eun, H.C.; Chung, J.H. Acute exposure of human skin to ultraviolet or infrared radiation or heat stimuli increases mast cell numbers and tryptase expression in human skin in vivo (2009), Br. J. Dermatol., 160, 393-402.
[Ghosh 2008] Ghosh, S. Interaction of trypsin with sodium dodecyl sulfate in aqueous medium: a conformational view (2008), Colloids Surf. B Biointerfaces, 66, 178-186.
[Tubio 2009] Tubio, G.; Pico, G.A.; Nerli, B.B. Extraction of trypsin from bovine pancreas by applying polyethyleneglycol/sodium citrate aqueous two-phase systems (2009), J. Chromatogr. B, 877, 115-120.
[Muhlia-Almazan 2008] Muhlia-Almazan, A.; Sanchez-Paz, A.; Garcia-Carreno, F.L. Invertebrate trypsins: a review (2008), J. Comp. Physiol. B, 178, 655-672.
[Sun 2008] Sun, Y.; Chen, M.Y.; Zhao, C.; An, K.N.; Amadio, P.C. The effect of hyaluronidase, phospholipase, lipid solvent and trypsin on the lubrication of canine flexor digitorum profundus tendon (2008), J. Orthop. Res., 26, 1225-1229.
[Brzozowski 2008] Brzozowski, K.; Majewski, R.; Jaskiewicz, A.; Legowska, A.; Klaudel, L.; Rodziewicz-Motowidlo, S.; Rolka, K. Conformational studies of [Abu(3, 11)]-SFTI-1, an analogue of the trypsin inhibitor isolated from sunflower seeds (2008), J. Pept. Sci., 14, 911-916.
[Bania 2008] Bania, J.; Kubiak, A.; Wojtachnio, K.; Polanowski, A. Pancreatic secretory trypsin inhibitor acts as an effective inhibitor of cysteine proteinases gingipains from Porphyromonas gingivalis (2008), J. Periodont. Res., 43, 232-236.
[McEuen 2008] McEuen, A.R.; Walls, A.F. Purification and characterization of mast cell tryptase and chymase from human tissues (2008), Methods Mol. Med., 138, 299-317.
[Koistinen 2009] Koistinen, H.; Koistinen, R.; Zhang, W.M.; Valmu, L.; Stenman, U.H. Nexin-1 inhibits the activity of human brain trypsin (2009), Neuroscience, 160, 97-102.
[Mattson 2008] Mattson, K.J.; Devlin, B.R.; Loskutoff, N.M. Comparison of a recombinant trypsin with the porcine pancreatic extract on sperm used for the in vitro production of bovine embryos (2008), Theriogenology, 69, 724-727.
[Carr 2009] Carr, M.N.; Torres, S.M.; Koch, S.N.; Reiter, L.V. Investigation of the pruritogenic effects of histamine, serotonin, tryptase, substance P and interleukin-2 in healthy dogs (2009), Vet. Dermatol., 20, 105-110.
[Wu 2010] Wu, P.; Weisell, J.; Pakkala, M.; Peraekylae, M.; Zhu, L.; Koistinen, R.; Koivunen, E.; Stenman, U.H.; Naervaenen, A.; Koistinen, H. Identification of novel peptide inhibitors for human trypsins (2010), Biol. Chem., 391, 283-293.
[Silva 2010] Silva, L.B.; Reis, A.P.; Pereira, E.J.; Oliveira, M.G.; Guedes, R.N. Partial purification and characterization of trypsin-like proteinases from insecticide-resistant and -susceptible strains of the maize weevil, Sitophilus zeamais (2010), Comp. Biochem. Physiol. B, 155, 12-19.
[Stefansson 2010] Stefansson, B.; Helgadottir, L.; Olafsdottir, S.; Gudmundsdottir, A.; Bjarnason, J.B. Characterization of cold-adapted Atlantic cod (Gadus morhua) trypsin I--kinetic parameters, autolysis and thermal stability (2010), Comp. Biochem. Physiol. B, 155, 186-194.
[Fuchise 2009] Fuchise, T.; Kishimura, H.; Sekizaki, H.; Nonami, Y.; Kanno, G.; Klomklao, S.; Benjakul, S.; Chun, B. Purification and characteristics of trypsins from cold-zone fish, Pacific cod (Gadus macrocephalus) and saffron cod (Eleginus gracilis) (2009), Food Chem., 116, 611-616.
[SantAnna 2009] SantAnna, M.; Diaz-Albiter, H.; Mubaraki, M.; Dillon, R.; Bates, P. Inhibition of trypsin expression in Lutzomyia longipalpis using RNAi enhances the survival of Leishmania (2009), Parasit. Vectors, 2, 62.
[Darani 2009] Darani, H.Y.; Doenhoff, M.J. Anomalous immunogenic properties of serine proteases (2009), Scand. J. Immunol., 70, 384-388.
[Cai 2011] Cai, Q.F.; Jiang, Y.K.; Zhou, L.G.; Sun, L.C.; Liu, G.M.; Osatomi, K.; Cao, M.J. Biochemical characterization of trypsins from the hepatopancreas of Japanese sea bass (Lateolabrax japonicus) (2011), Comp. Biochem. Physiol. B, 159, 183-189.
[Kanno 2011a] Kanno, G.; Kishimura, H.; Ando, S.; Klomklao, S.; Nalinanon, S.; Benjakul, S.; Chun, B.; Saeki, H. Structural properties of trypsin from cold-adapted fish, arabesque greenling (Pleurogrammus azonus) (2011), Eur. Food Res. Technol., 232, 381-388.
[Lacerda 2014] Lacerda, C.D.; Teixeira, A.E.; de Oliveira, J.S.; Silva, S.F.; Vasconcelos, A.V.; Gouveia, D.G.; da Silva, A.R.; Santoro, M.M.; dos Mares-Guia, M.L.; Santos, A.M. Gamma trypsin: purification and physicochemical characterization of a novel bovine trypsin isoform (2014), Int. J. Biol. Macromol., 70, 179-186.